MNXR138462: Gallic acid dioxygenase

Reaction: 4-oxalomesaconate (keto form) (MNXM114348) = 3,4,5-trihydroxybenzoate (MNXM670) + O2 (MNXM735438)
Not balanced or not checked.
Compounds:
- 4-oxalomesaconate (keto form) (MNXM114348; biggM:omaketo)
- 3,4,5-trihydroxybenzoate (MNXM670; chebi:16918), C7H5O5, charge -1, SMILES O=C([O-])C1=CC(O)=C(O)C(O)=C1
- O2 (MNXM735438; chebi:15379), O2, charge 0, SMILES O=O

The same reaction in each source database:
- BiGG GADOX (Gallic acid dioxygenase): 2 H+ + 4-oxalomesaconate (keto form) = O2 O2 + Gallic acid
- ModelSEED rxn12706 (Gallic acid dioxygenase; GADOX): O2 + Gallate = 2 H+ + 4-oxalomesaconate (keto form)
